Reactions of EC class 1.14.99 outside named pathways (BKMS-react)

- thiophene-2-carbonyl-CoA monooxygenase (EC 1.14.99.35): thiophene-2-carbonyl-CoA + reduced acceptor + O2 = 5-hydroxythiophene-2-carbonyl-CoA + acceptor + H2O
   note: natural substrates, generic
   ids: KEGG R05742; MetaCyc 1.14.99.35-RXN; BRENDA BR29161,BS186818
- progesterone monooxygenase (EC 1.14.99.4): progesterone + reduced acceptor + O2 = testosterone acetate + acceptor + H2O
   note: natural substrates, generic
   ids: KEGG R02212; MetaCyc PROGESTERONE-MONOOXYGENASE-RXN; BRENDA BR40382
- 2-hydroxypyridine 5-monooxygenase (EC 1.14.99.26): 2-hydroxypyridine + reduced acceptor + O2 = 2,5-dihydroxypyridine + acceptor + H2O
   note: natural substrates, generic
   ids: KEGG R03206; MetaCyc 2-HYDROXYPYRIDINE-5-MONOOXYGENASE-RXN; BRENDA BR40387
- steroid 9alpha-monooxygenase (EC 1.14.99.24): pregna-4,9(11)-diene-3,20-dione + reduced acceptor + O2 = 9,11alpha-epoxypregn-4-ene-3,20-dione + acceptor + H2O
   note: natural substrates, generic
   ids: KEGG R04392; MetaCyc STEROID-9-ALPHA-MONOOXYGENASE-RXN; BRENDA BR40388
- phylloquinone monooxygenase (2,3-epoxidizing) (EC 1.14.99.20): phylloquinone + reduced acceptor + O2 = 2,3-epoxyphylloquinone + acceptor + H2O
   note: see R05144; natural substrates, generic
   ids: KEGG R03510; MetaCyc 1.14.99.20-RXN; BRENDA BR40389
- Latia-luciferin monooxygenase (demethylating) (EC 1.14.99.21): Latia luciferin + reduced acceptor + 2 O2 = oxidized Latia luciferin + CO2 + formate + acceptor + H2O + hnu
   note: natural substrates, generic
   ids: KEGG R03907; MetaCyc 1.14.99.21-RXN; BRENDA BR40517,BS442456
- androst-4-ene-3,17-dione monooxygenase (EC 1.14.99.12): androstenedione + NADPH + H+ + O2 = testololactone + NADP+ + H2O
   note: natural substrates
   ids: KEGG R08205; MetaCyc RXN-12713; BRENDA BR49816
- (+)-larreatricin hydroxylase (EC 1.14.99.47): (+)-larreatricin + reduced acceptor + O2 = (+)-3'-hydroxylarreatricin + acceptor + H2O
   note: natural substrates, generic
   ids: MetaCyc RXN-13434; BRENDA BR50268,BS419637
- L-cysteinyl-L-histidinylsulfoxide synthase (EC 1.14.99.52): L-histidine + L-cysteine + O2 = S-(L-histidin-5-yl)-L-cysteine S-oxide + H2O
   note: natural substrates
   ids: MetaCyc RXN-15802; BRENDA BR51395
- [histone H3]-N6,N6-dimethyl-L-lysine4 FAD-dependent demethylase (EC 1.14.99.66): a [histone H3]-N6,N6-dimethyl-L-lysine9 + 2-oxoglutarate + O2 = a [histone H3]-N6-methyl-L-lysine9 + succinate + formaldehyde + CO2
   note: natural substrates, protein
   ids: MetaCyc RXN-20629; BRENDA BR52784
- [histone H3]-N6,N6-dimethyl-L-lysine4 FAD-dependent demethylase (EC 1.14.99.66): a [histone H3]-N6,N6-dimethyl-L-lysine4 + 2-oxoglutarate + O2 = a [histone H3]-N6-methyl-L-lysine4 + succinate + formaldehyde + CO2
   note: natural substrates, protein
   ids: MetaCyc RXN-20628; BRENDA BR52785
- [histone H3]-N6,N6-dimethyl-L-lysine4 FAD-dependent demethylase (EC 1.14.99.66): a [histone H3]-N6-methyl-L-lysine4 + 2-oxoglutarate + O2 = a [histone H3]-L-lysine4 + succinate + formaldehyde + CO2
   note: natural substrates, protein
   ids: MetaCyc RXN-20634; BRENDA BR52786
- [histone H3]-N6,N6-dimethyl-L-lysine4 FAD-dependent demethylase (EC 1.14.99.66): a [histone H3]-N6-methyl-L-lysine9 + 2-oxoglutarate + O2 = a [histone H3]-L-lysine9 + succinate + formaldehyde + CO2
   note: natural substrates, protein
   ids: MetaCyc RXN-20635; BRENDA BR52790
- [histone H3]-N6,N6-dimethyl-L-lysine4 FAD-dependent demethylase (EC 1.14.99.66): a [histone H3]-N6,N6-dimethyl-L-lysine4 + 2 acceptor + 2 H2O = a [histone H3]-L-lysine4 + 2 formaldehyde + 2 reduced acceptor
   note: natural substrates, generic, protein
   ids: MetaCyc RXN-20644; BRENDA BR52797
- [histone H3]-N6,N6-dimethyl-L-lysine4 FAD-dependent demethylase (EC 1.14.99.66): a [histone H3]-N6,N6-dimethyl-L-lysine4 + acceptor + H2O = a [histone H3]-N6-methyl-L-lysine4 + formaldehyde + reduced acceptor
   note: natural substrates, generic, protein
   ids: MetaCyc RXN66-607; BRENDA BR52798
- [histone H3]-N6,N6-dimethyl-L-lysine4 FAD-dependent demethylase (EC 1.14.99.66): a [histone H3]-N6-methyl-L-lysine4 + acceptor + H2O = a [histone H3]-L-lysine4 + formaldehyde + reduced acceptor
   note: natural substrates, generic, protein
   ids: MetaCyc RXN66-608; BRENDA BR52799
- pyrimidine oxygenase (EC 1.14.99.46): FMN-N5-oxide + NADH = FMN + H2O + NAD+ + H+
   note: Flavin-N5-oxide reacts readily with NADH to give oxidized flavin |CITS: [28784589]|.; natural substrates
   ids: MetaCyc RXN-20706; BRENDA BR52986
- pyrimidine oxygenase (EC 1.14.99.46): Thymine + Reduced FMN + Oxygen + NADH <=> Methylureidoacrylate + H2O + FMN + NAD+ + H+
   note: natural substrates
   ids: MetaCyc RXN-12886; BRENDA BR52988
- tRNA 2-(methylsulfanyl)-N6-isopentenyladenosine37 hydroxylase (EC 1.14.99.69): N6-(3-methylbut-2-en-1-yl)-2-(methylsulfanyl)adenosine37 in tRNA + reduced acceptor + O2 = N6-[(2E)-4-hydroxy-3-methylbut-2-en-1-yl]-2-(methylsulfanyl)adenosine37 in tRNA + acceptor + H2O
   note: natural substrates, generic, nucleotide
   ids: MetaCyc RXN-10751; BRENDA BR53178
- lytic cellulose monooxygenase (C1-hydroxylating) (EC 1.14.99.54); lytic cellulose monooxygenase (C4-dehydrogenating) (EC 1.14.99.56): 2,6-dimethoxyphenol + dioxygen = 3,3,5,5'-tetramethoxydiphenoquinone + H2O
   note: natural substrates
   ids: MetaCyc RXN-17944; SABIO-RK 14811,15771; BRENDA BS260326,BS387106
- [histone H3]-N6,N6-dimethyl-L-lysine4 FAD-dependent demethylase (EC 1.14.99.66): [histone H4]-N6-methyl-L-lysine 20 + 2-oxoglutarate + O2 = [histone H4]-L-lysine 20 + succinate + formaldehyde + CO2
   note: natural substrates, protein
   ids: MetaCyc RXN-20639; BRENDA BS450888
-  (EC 1.14.99): luteolin + NADPH + dioxygen + H+ = 8-hydroxy-luteolin + NADP+ + H2O
   note: natural substrates
   ids: MetaCyc RXN-15524; BRENDA BS462675
- ecdysone 20-monooxygenase (EC 1.14.99.22): ecdysone + reduced acceptor + O2 = 20-hydroxyecdysone + acceptor + H2O
   note: CYP314A1; natural substrates, generic
   ids: KEGG R02374; BRENDA BR29156,BS375113
- tryptamine 4-monooxygenase (EC 1.14.99.59): tryptamine + reduced acceptor + O2 = 4-hydroxytryptamine + acceptor + H2O
   note: natural substrates, generic
   ids: BRENDA BR52245
- 3-demethoxyubiquinol 3-hydroxylase (EC 1.14.99.60): 6-methoxy-3-methyl-2-(all-trans-polyprenyl)-1,4-benzoquinol + a reduced acceptor + O2 = 3-demethylubiquinol + acceptor + H2O
   note: natural substrates, generic, polymer
   ids: MetaCyc RXN-18458; BRENDA BR52407
- pyrimidine oxygenase (EC 1.14.99.46): thymine + FMNH2 + O2 = (Z)-2-methylureidoacrylate peracid + FMN
   note: natural substrates
   ids: BRENDA BS418100
- pyrimidine oxygenase (EC 1.14.99.46): uracil + FMNH2 + O2 = (Z)-3-ureidoacrylate peracid + FMN
   note: natural substrates
   ids: BRENDA BS418113
- pyrimidine oxygenase (EC 1.14.99.46): Uracil + FMN-N5-peroxide <=> Ureidoacrylate + FMN-N5-oxide
   note: natural substrates
   ids: MetaCyc RXN-20707
- pyrimidine oxygenase (EC 1.14.99.46): Thymine + FMN-N5-peroxide <=> Methylureidoacrylate + FMN-N5-oxide
   note: natural substrates
   ids: MetaCyc RXN-20708
- pyrimidine oxygenase (EC 1.14.99.46): Reduced FMN + Oxygen <=> FMN-N5-peroxide
   note: natural substrates
   ids: MetaCyc RXN-22443
-  (EC 1.14.99): Oxygen + 6-Hydroxynicotinate + Reduced acceptor <=> 2,5-Dihydroxypyridine + CO2 + Acceptor + H2O
   note: the enzyme from Pseudomonas fluorescens TN5 uses NADH as hydrogen-donor (see R08764); natural substrates, generic
   ids: KEGG R00047
-  (EC 1.14.99): 4-Hydroxybenzoate + Acceptor + H2O <=> 4-Hydroxybenzaldehyde + Reduced acceptor + Oxygen
   note: natural substrates, generic
   ids: KEGG R01303
- deoxyhypusine monooxygenase (EC 1.14.99.29): [eIF5A-precursor]-deoxyhypusine + Reduced acceptor + Oxygen <=> Protein N6-[(R)-4-amino-2-hydroxybutyl]-L-lysine + Acceptor + H2O
   note: natural substrates, generic
   ids: KEGG R04437
-  (EC 1.14.99): DDT + Oxygen <=> cis-2,3-Dihydrodiol 1,1,1-Trichloro-2,2-bis(4'-chlorophenyl)ethane
   note: DDT 2,3-dioxygenase; natural substrates
   ids: KEGG R05492
- monoprenyl isoflavone epoxidase (EC 1.14.99.34): 7-O-Methylluteone + NADPH + H+ + Oxygen <=> Dihydrofurano derivative + NADP+ + H2O
   note: natural substrates, generic
   ids: KEGG R05741
-  (EC 1.14.99): 15-cis-Phytoene <=> 9,9'-dicis-zeta-Carotene
   note: phytoene dehydrogenase(crtP)   multi-step reaction   incomplete reaction; natural substrates, multi-step reaction
   ids: KEGG R07510
- diapolycopene oxygenase (EC 1.14.99.44): 4,4'-Diaponeurosporen-4-al + Reduced acceptor + Oxygen <=> 4,4'-Diaponeurosporenic acid + Acceptor + H2O
   note: natural substrates, generic
   ids: 
- lytic chitin monooxygenase (EC 1.14.99.53): Chitin(n+m) + Reduced acceptor + Oxygen <=> [(1->4)-N-Acetyl-beta-D-glucosaminyl]n-(1->4)-N-acetyl-2-deoxy-2-amino-D-glucono-1,5-lactone + Chitin(m) + Acceptor + H2O
   note: natural substrates, generic, polymer
   ids: 
- lytic cellulose monooxygenase (C1-hydroxylating) (EC 1.14.99.54): Cellulose(n+m) + Reduced acceptor + Oxygen <=> [(1->4)-beta-D-Glucosyl]n-(1->4)-D-glucono-1,5-lactone + Cellulose(m) + Acceptor + H2O
   note: natural substrates, generic, polymer
   ids: 
- lytic cellulose monooxygenase (C4-dehydrogenating) (EC 1.14.99.56): Cellulose(n+m) + Reduced acceptor + Oxygen <=> 4-Dehydro-beta-D-glucosyl-[(1->4)-beta-D-glucosyl]n-1 + Cellulose(m) + Acceptor + H2O
   note: natural substrates, generic, polymer
   ids: 
-  (EC 1.14.99): 4-Chloro-L-lysine + Reduced acceptor + Oxygen <=> 2-Amino-4-chloro-4-pentenoic acid + Acceptor + Formaldehyde + Ammonia + H2O
   note: natural substrates, generic
   ids: 
- [histone H3]-N6,N6-dimethyl-L-lysine4 FAD-dependent demethylase (EC 1.14.99.66): Protein N6,N6-dimethyl-L-lysine + 2 Acceptor + 2 H2O <=> Protein lysine + 2 Formaldehyde + 2 Reduced acceptor
   note: natural substrates, generic
   ids: 
- [histone H3]-N6,N6-dimethyl-L-lysine4 FAD-dependent demethylase (EC 1.14.99.66): Protein N6,N6-dimethyl-L-lysine + Acceptor + H2O <=> Protein N6-methyl-L-lysine + Formaldehyde + Reduced acceptor
   note: natural substrates, generic
   ids: 
- [histone H3]-N6,N6-dimethyl-L-lysine4 FAD-dependent demethylase (EC 1.14.99.66): Protein N6-methyl-L-lysine + Acceptor + H2O <=> Protein lysine + Formaldehyde + Reduced acceptor
   note: natural substrates, generic
   ids: 
- tRNA 2-(methylsulfanyl)-N6-isopentenyladenosine37 hydroxylase (EC 1.14.99.69): 2-Methylthio-N6-dimethylallyladenine in tRNA + Reduced acceptor + Oxygen <=> N6-[(2E)-4-Hydroxy-3-methylbut-2-en-1-yl]-2-(methylsulfanyl)adenine in tRNA + Acceptor + H2O
   note: natural substrates, generic, nucleotide
   ids: 
- monoprenyl isoflavone epoxidase (EC 1.14.99.34): 7-O-methylluteone + dioxygen + NADPH + H+ = 7-O-methylluteone epoxide + H2O + NADP+
   note: natural substrates
   ids: MetaCyc 1.14.99.34-RXN
- lytic cellulose monooxygenase (C1-hydroxylating) (EC 1.14.99.54): cellulose + dioxygen + reduced b-type cytochrome = [(1rarr4)-beta-D-glucosyl]n-1-(1rarr4)-D-glucono-1,5-lactone + cellodextrin + oxidized b-type cytochrome + H2O
   note: natural substrates, generic, polymer, protein
   ids: MetaCyc RXN-18076
- lytic cellulose monooxygenase (C4-dehydrogenating) (EC 1.14.99.56): cellulose + dioxygen + reduced b-type cytochrome = cellodextrin + 4-dehydro-beta-D-glucosyl-[(1rarr4)-beta-D-glucosyl]n + oxidized b-type cytochrome + H2O
   note: natural substrates, generic, polymer, protein
   ids: MetaCyc RXN-18078
- lytic starch monooxygenase (EC 1.14.99.55): amylopectin + dioxygen + reduced two electron carrier = [(1rarr4)-beta-D-glucosyl]n-1-(1rarr4)-D-glucono-1,5-lactone + amylopectin + oxidized electron carrier + H2O
   note: natural substrates, generic, polymer
   ids: MetaCyc RXN-18085
-  (EC 1.14.99.M4): 2-acyl-4,6-bisprenylphloroglucinol + dioxygen + reduced two electron carrier = alpha bitter acid + H2O + oxidized electron carrier
   note: natural substrates, generic
   ids: MetaCyc RXN-18453
- ecdysone 20-monooxygenase (EC 1.14.99.22): ecdysone + reduced [NADPH-hemoprotein reductase] + dioxygen = 20-hydroxyecdysone + oxidized [NADPH-hemoprotein reductase] + H2O
   note: natural substrates, generic, protein
   ids: MetaCyc RXN-18800
- diapolycopene oxygenase (EC 1.14.99.44): all-trans-4,4'-diapolycopene + reduced two electron carrier + dioxygen = 4,4'-diapolycopene-4-al + oxidized electron carrier + H2O
   note: natural substrates, generic, polymer
   ids: MetaCyc RXN-18985
- diapolycopene oxygenase (EC 1.14.99.44): 4,4'-diapolycopene-4-al + reduced two electron carrier + dioxygen = 4,4'-diapolycopen-4,4'-dial + oxidized electron carrier + H2O
   note: natural substrates, generic, polymer
   ids: MetaCyc RXN-18989
-  (EC 1.14.99): torulene + dioxygen = 4-ketotorulene + H2O
   note: natural substrates
   ids: MetaCyc RXN-8217
-  (EC 1.14.99): 4-ketotorulene + dioxygen + reduced two electron carrier = 3-hydroxy-4-ketotorulene + H2O + oxidized electron carrier
   note: natural substrates, generic
   ids: MetaCyc RXN-8218
- (+)-larreatricin hydroxylase (EC 1.14.99.47): larreatricin + O2 = 3'-hydroxy-larreatricin
   note: natural substrates
   ids: BRENDA BS442454
- 3-hydroxybenzoate 2-monooxygenase (EC 1.14.99.23): 3-hydroxybenzoate + electron donor + O2 = 2,3-dihydroxybenzoate + oxidized electron donor + H2O
   note: natural substrates, generic
   ids: BRENDA BS261202
- (+)-larreatricin hydroxylase (EC 1.14.99.47): larreatricin + O2 = 3-hydroxy-larreatricin
   note: natural substrates
   ids: BRENDA BS442455
- 4-methoxybenzoate monooxygenase (O-demethylating) (EC 1.14.99.15): 4-methoxybenzoate + reduced ferredoxin + O2 = 4-hydroxybenzoate + formaldehyde + ferredoxin + H2O
   note: natural substrates
   ids: BRENDA BS394660
- 4-methoxybenzoate monooxygenase (O-demethylating) (EC 1.14.99.15): 4-methoxybenzoate + reduced palustrisredoxin + O2 = 4-hydroxybenzoate + formaldehyde + oxidized palustrisredoxin + H2O
   note: natural substrates, generic
   ids: BRENDA BS415571
- pyrimidine oxygenase (EC 1.14.99.46): thymine + FMNH2 + O2 = (Z)-2-methylureidoacrylate + FMN-N5-oxide
   note: natural substrates
   ids: BRENDA BR52989
- pyrimidine oxygenase (EC 1.14.99.46): uracil + FMNH2 + O2 = (Z)-3-ureidoacrylate + FMN-N5-oxide
   note: natural substrates
   ids: BRENDA BR50029
- (+)-larreatricin hydroxylase (EC 1.14.99.47): 3'-hydroxy-larreatricin + O2 = 3,3'-dihydroxylarreatricin
   note: natural substrates
   ids: BRENDA BS442170
- (+)-larreatricin hydroxylase (EC 1.14.99.47): 3-hydroxy-larreatricin + O2 = 3,3'-dihydroxylarreatricin
   note: natural substrates
   ids: BRENDA BS442191
- [histone H3]-N6,N6-dimethyl-L-lysine4 FAD-dependent demethylase (EC 1.14.99.66): [histone H3]-N6,N6-dimethyl-L-lysine4 + 2 2-oxoglutarate + 2 O2 = [histone H3]-L-lysine4 + 2 succinate + 2 formaldehyde + 2 CO2
   note: natural substrates
   ids: BRENDA BS402988
- [histone H3]-N6,N6-dimethyl-L-lysine4 FAD-dependent demethylase (EC 1.14.99.66): [histone H3]-N6,N6-methyl-L-lysine4 + 2-oxoglutarate + O2 = [histone H3]-L-lysine4 + succinate + formaldehyde + CO2
   note: natural substrates
   ids: BRENDA BS402991
- [histone H3]-N6,N6-dimethyl-L-lysine4 FAD-dependent demethylase (EC 1.14.99.66): histone H3 N6,N6-dimethyl-L-lysine4 + 2-oxoglutarate + O2 = histone H3 N6-methyl-L-lysine4 + succinate + formaldehyde + CO2
   note: natural substrates
   ids: BRENDA BS413406
- [histone H3]-N6,N6-dimethyl-L-lysine4 FAD-dependent demethylase (EC 1.14.99.66): histone H3 N6-methyl-L-lysine4 + 2-oxoglutarate + O2 = histone H3 L-lysine4 + succinate + formaldehyde + CO2
   note: natural substrates
   ids: BRENDA BS413409
- [histone H3]-N6,N6-dimethyl-L-lysine4 FAD-dependent demethylase (EC 1.14.99.66): a [histone H3]-N6,N6-dimethyl-L-lysine4 + O2 + 2 H2O = a [histone H3]-L-lysine4 + 2 formaldehyde + 2 H2O2
   note: natural substrates
   ids: BRENDA BS448410
- steroid 9alpha-monooxygenase (EC 1.14.99.24): 1,4-androstadiene-3,17-dione + 2 O2 + 2 H+ = 9-hydroxy-1,4-androstadiene-3,17-dione + H2O2
   note: natural substrates
   ids: BRENDA BS415518
- phylloquinone monooxygenase (2,3-epoxidizing) (EC 1.14.99.20): phylloquinone + electron donor + O2 = 2,3-epoxyphylloquinone + oxidized electron + H2O
   note: natural substrates, generic
   ids: BRENDA BS370240
- heme oxygenase (biliverdin-IX-beta and delta-forming) (EC 1.14.99.58): heme + AH2 + O2 = biliverdin + Fe2+ + CO + A + H2O
   note: natural substrates, generic
   ids: BRENDA BS394867
- heme oxygenase (staphylobilin-producing) (EC 1.14.99.48): protoheme + 4 AH2 + 4 O2 = 15-oxo-beta-bilirubin + Fe2+ + CO + 4 A + 4 H2O
   note: natural substrates, generic
   ids: BRENDA BS424975
- heme oxygenase (staphylobilin-producing) (EC 1.14.99.48): protoheme + 4 AH2 + 4 O2 = 5-oxo-delta-bilirubin + Fe2+ + CO + 4 A + 4 H2O
   note: natural substrates, generic
   ids: BRENDA BS424976
- alpha-N-dichloroacetyl-p-aminophenylserinol N-oxygenase (EC 1.14.99.67): (1R,2R)-(-)-2-(N-dichloroacetyl)-amino-1-(4-aminophenyl)-1,3-propanediol + reduced phenazine methosulfate + 2 O2 = chloramphenicol + phenazine methosulfate + 2 H2O
   note: natural substrates, generic
   ids: BRENDA BS457034
- progesterone 11alpha-monooxygenase (EC 1.14.99.14): 17alpha-hydroxyprogesterone + AH2 + O2 = 11alpha,17alpha-dihydroxyprogesterone + A + H2O
   note: natural substrates, generic
   ids: BRENDA BS442139
- progesterone 11alpha-monooxygenase (EC 1.14.99.14): 16alpha,17-epoxyprogesterone + AH2 + O2 = 11alpha-hydroxy-16alpha,17-epoxyprogesterone + A + H2O
   note: natural substrates, generic
   ids: BRENDA BS442137
- progesterone 11alpha-monooxygenase (EC 1.14.99.14): testosterone + AH2 + O2 = 11alpha-hydroxytestosterone + A + H2O
   note: natural substrates, generic
   ids: BRENDA BS415776
- lytic cellulose monooxygenase (C1-hydroxylating) (EC 1.14.99.54): [(1->4)-beta-D-glucosyl]n+m + AH2 + O2 = [(1->4)-beta-D-glucosyl]m-1-(1->4)-D-glucono-1,5-lactone + [(1->4)-beta-D-glucosyl]n + A + H2O
   note: natural substrates, generic, polymer
   ids: BRENDA BS434893
- deoxyhypusine monooxygenase (EC 1.14.99.29): eukaryotic translation initiation factor eIF-5A deoxyhypusine + O2 + AH2 = eukaryotic translation initiation factor eIF-5A hypusine + H2O + A
   note: natural substrates, generic
   ids: BRENDA BS402632
- deoxyhypusine monooxygenase (EC 1.14.99.29): eIF5A-N6-(4-aminobutyl)-L-lysine + AH2 + O2 = eIF5A-N6-(4-amino-2-hydroxybutyl)-L-lysine + A + H2O
   note: natural substrates, generic
   ids: BRENDA BS415638
- deoxyhypusine monooxygenase (EC 1.14.99.29): eIF5A-Nepsilon-(4-aminobutyl)lysine + AH2 + O2 = eIF5A-Nepsilon-(4-amino-2-hydroxybutyl)lysine + A + H2O
   note: natural substrates, generic
   ids: BRENDA BS394844
- lytic starch monooxygenase (EC 1.14.99.55): starch + AH2 + O2 = aldonic acid-terminated malto-oligosaccharides + A + H2O
   note: natural substrates, generic
   ids: BRENDA BS434807
- steroid 9alpha-monooxygenase (EC 1.14.99.24): progesterone + AH2 + O2 = 9alpha-hydroxyprogesterone + A + H2O
   note: natural substrates, generic
   ids: BRENDA BS394962
- lytic starch monooxygenase (EC 1.14.99.55): amylopectin + ascorbic acid + O2 = malto-aldonic acids + dehydroascorbate
   note: natural substrates, generic, polymer
   ids: BRENDA BS434612
- 4-methoxybenzoate monooxygenase (O-demethylating) (EC 1.14.99.15): 4-methoxybenzoate + NADH + O2 = 4-hydroxybenzoate + NAD+ + H2O + formaldehyde
   note: natural substrates
   ids: BRENDA BS287944
- steroid 9alpha-monooxygenase (EC 1.14.99.24): 4,9(11)-pregnadiene-3,20-dione + NADH + O2 = 9,11alpha-epoxypregn-4-ene-3,20-dione + NAD+ + H2O
   note: natural substrates
   ids: BRENDA BS287930
- 2-hydroxypyridine 5-monooxygenase (EC 1.14.99.26): 2-hydroxypyridine + NADH + O2 = 2,5-dihydroxypyridine + NAD+ + H2O
   note: natural substrates
   ids: BRENDA BS287929
- 4-methoxybenzoate monooxygenase (O-demethylating) (EC 1.14.99.15): 3-hydroxybenzoate + NADH + O2 = 3,4-dihydroxybenzoate + NAD+ + H2O
   note: natural substrates
   ids: BRENDA BS287954
- deoxyhypusine monooxygenase (EC 1.14.99.29): [eIF5A]-deoxyhypusine + NADH + H+ + O2 = [eIF5A]-hypusine + NAD+ + H2O
   note: natural substrates
   ids: BRENDA BS442618
- 4-methoxybenzoate monooxygenase (O-demethylating) (EC 1.14.99.15): more = more
   note: natural substrates, generic
   ids: BRENDA BS1440
- estradiol 6beta-monooxygenase (EC 1.14.99.11): estradiol-17beta + NADPH + O2 = 6beta-hydroxyestradiol-17beta + NADP+ + H2O
   note: natural substrates
   ids: BRENDA BS287969
- monoprenyl isoflavone epoxidase (EC 1.14.99.34): 7-O-methylluteone + NADPH + H+ + O2 = dihydrofurano derivatives + NADP+ + H2O
   note: natural substrates, generic
   ids: BRENDA BR29160
- ecdysone 20-monooxygenase (EC 1.14.99.22): ecdysone + NADPH + O2 = 20-hydroxyecdysone + NADP+ + H2O
   note: natural substrates
   ids: BRENDA BS369933
- progesterone 11alpha-monooxygenase (EC 1.14.99.14): progesterone + NADPH + O2 = 11alpha-hydroxyprogesterone + NADP+ + H2O
   note: natural substrates
   ids: BRENDA BS287964
- lytic chitin monooxygenase (EC 1.14.99.53): [(1->4)-N-acetyl-beta-D-glucosaminyl](m+n) + reduced acceptor + O2 = [(1->4)-N-acetyl-beta-D-glucosaminyl](m-1)-(1->4)-2-(acetylamino)-2-deoxy-D-glucono-1,5-lactone + [(1->4)-N-acetyl-beta-D-glucosaminyl]n + acceptor + H2O
   note: natural substrates, generic
   ids: BRENDA BR51676
- tryptamine 4-monooxygenase (EC 1.14.99.59): N,N-dimethyltryptamine + reduced acceptor + O2 = psilocin + acceptor + H2O
   note: natural substrates, generic
   ids: BRENDA BS442481
- deoxyhypusine monooxygenase (EC 1.14.99.29): [eIF5A]-deoxyhypusine + reduced acceptor + O2 = [eIF5A]-hypusine + acceptor + H2O
   note: natural substrates, generic
   ids: BRENDA BR40385
- lytic starch monooxygenase (EC 1.14.99.55): starch + reduced acceptor + O2 = D-glucono-1,5-lactone-terminated malto-oligosaccharides + short-chain malto-oligosaccharides + acceptor + H2O
   note: natural substrates, generic
   ids: BRENDA BR51678
- [histone H3]-N6,N6-dimethyl-L-lysine4 FAD-dependent demethylase (EC 1.14.99.66): [histone H3]-N6,N6-methyl-L-lysine 4 + acceptor + H2O = [histone H3]-L-lysine 4 + formaldehyde + reduced acceptor
   note: natural substrates, generic
   ids: BRENDA BS449053
- precorrin-3B synthase (anaerobic) (EC 1.14.99.B11): precorrin-3A + reduced acceptor = precorrin-3B + acceptor
   note: natural substrates, generic
   ids: BRENDA BR53496